PSIP1 (PC4 and SFRS1 interacting protein 1)
Signalling relations curated in SPIKE. Organism: Homo sapiens.

- Upstream: ATM regulates (effect not stated) PSIP1 by phosphorylation [Matsuoka 2007, PMID 17525332]
- Upstream: TNF activates (+) PSIP1 by transcription regulation [Takamura 2006, PMID 16403949]
- Upstream: CASP3 inhibits (-) PSIP1 by proteolytic processing [Brown-Bryan 2008, PMID 18708362]
- Downstream: PSIP1 activates (+) CRYAB by transcription regulation [Singh 2001, PMID 11350077]
- Downstream: PSIP1 activates (+) HSPB1 by transcription regulation [Singh 2001, PMID 11350077]
- Downstream: PSIP1 activates (+) ADH4 by transcription regulation [Fatma 2004, PMID 15238362]
- Downstream: PSIP1 activates (+) PRDX6 by transcription regulation [Fatma 2001, PMID 11677226]
- Downstream: PSIP1 activates (+) ALDH1A2 by transcription regulation [Fatma 2004, PMID 15238362]
- Downstream: PSIP1 activates (+) ADH1A by transcription regulation [Fatma 2004, PMID 15238362]
- Downstream: PSIP1 activates (+) GCLC by transcription regulation [Takamura 2006, PMID 16403949]
- Interacts with: KMT2A [PMID 18598942]